Candidate Homo sapiens genes, from OCR of the figure and alias matching: AGO2, E2F3, PUM2, BCL6, MEG3, C6, PTEN, CDH1, DIS3L2, POLL, POLI, FOXO1

Caption: Disruption of ncRNA Networks in Cancer. (A): miRNA editing: in glioblastoma, ADAR2 edit the precursors of miR-222/221 and miR-21 and decrease expression of the corresponding oncomiRs in vitro and in vivo, (B): Epigenetic regulation: Methylation and deacetylation of miR-127 promoter suppresses expression of the tumor suppressor miRNA. Consequently, BCL6 oncogene expression increases. (C): Uridylation of miRNA and lncRNA: the enzyme TUTase adds Uridine groups at the 3′-end of pre-let-7 and the lncRNA Rmrp. Degradation of oligo-Uridine tails through the exonuclease Dis3L2 unified in the DMD pathway may explain the reduced expression of let-7 and other tumor suppressor miRNAs as well as lncRNAs deregulation in cancer. (D): 3′UTR regulatory sequences, ARES: ARES interact with micro-ribonucleoproteins (microRNPs) such as AGO2 as a complex with other proteins to regulate the stability and translation of mRNAs in response to external or internal stimuli. miR-369-3 binds ARES, AGO2 and fragile X mental retardation-related protein 1 (FXR1) complex to induce translation of TNFα, in serum starved HEK293 and HeLa cell lines. When cells start to proliferate, miR-369-3 inhibits TNFα. (E): RBPs of 3′UTR, Pumilio: Bladder carcinomas selectively down-regulate miRNAs that cooperate with Pumilio to target E2F3, and multiple tumor cell lines shorten the 3′-end of the E2F3 mRNA, removing the Pumilio regulatory elements. (F): 3′UTR alterations SNPs: A somatic SNP in the 3′UTR of the oncogene MDM4 created a new binding site for miR-191. This miRNA suppressed only the oncogene MDM4-C allelic variant expression and retarded ovarian cancer progression and the tumor became chemosensitive. (G): LncRNA modifications: (1) Methylation: tumor suppressor, lncRNA MEG3, has binding sites for onco-miR-9, so that it does not bind its targets, FOXO1 and E-cadherin, in ESCC human cell lines. Promoter of lncRNA MEG3 is usually methylated in ESCC and cannot sequester miR-9 and this induces to proliferation of cancer cells. (2) SNPs: lncRNA PTENP1 polymorphism rs7853346 in GC, change the local folding structure of lncRNAPTENP1. The latter is not able to exert its decoying effect on miR-106b and miR-93, with a consequent reduction of the tumor suppressor PTEN gene expression.
Paper: The Nefarious Nexus of Noncoding RNAs in Cancer. Eleni Anastasiadou, et al. Int J Mol Sci. 2018 Jul;19(7):2072. PMC6073630, F3
Pathway figure: Disruption of ncRNA Networks in Cancer
